bcl11aa (ZFIN:ZDB-GENE-060421-4643)
Organism: Danio rerio
Type: Gene Ontology causal activity model

Annotated activities:
- bcl11aa acts causally upstream of or within brain development [PMID 27699255]